Ortholog: sodium channel modifier 1
KEGG ortholog K24827
Symbol: SCNM1

Diseases:
- Oral-facial-digital syndrome (H00454)

Functional classification:
- KEGG Orthology (KO) > Brite Hierarchies > Protein families: genetic information processing > Spliceosome
- Spliceosome > Other splicing related proteins > Minor spliceosome components > Minor spliceosome associated proteins

Genes in model organisms:
- Homo sapiens (human): TNFAIP8L2-SCNM1, SCNM1
- Mus musculus (house mouse): Scnm1
- Rattus norvegicus (rat): Scnm1
- Danio rerio (zebrafish): scnm1
- Oryza sativa japonica (Japanese rice): 4345834

References:
- Howell VM et al. Evidence for a direct role of the disease modifier SCNM1 in splicing. Hum Mol Genet 16:2506-16 (2007) doi:10.1093/hmg/ddm206
